Organism: Homo sapiens

Regulation collected from pathway and interaction resources:
1. CASP3 (Caspase-3) activates [this gene product] [HPRD, Wang; PMID 11053413]
2. ETV5 (ETS translocation variant 5) induces transcription of [this gene product] [ExTRI, NTNU.Curated; PMID 22915039]
3. SPI1 (Transcription factor PU.1) represses transcription of [this gene product] [DoRothEA-A, ExTRI, GEREDB, HTRI, HTRIdb, JASPAR, TRRUST, DoRothEA confidence A; PMID 19076642]

Intercellular roles and location: intracellular

Target: PARG
Identifier: Q86W56
Protein name: Poly(ADP-ribose) glycohydrolase